# Rarb, retinoic acid receptor, beta (Mus musculus)

Lipid-related gene in the LIPID MAPS Proteome Database (LMP000483). Gene ID 218772. UniProt P22605.

Synonyms: A830025K23; Hap; Nr1b2
Map Location: 14 A1-A3 14 7.08 cM
Disruption Phenotype: Rarb and Rarg, but not Rarb and Rara, double null mice exhibit growth retardation 3 weeks after birth. Defects are found in the growth plates with deficiency in cartilage. Growth retardation was noticable in limb sketal elements such as femurs. Early lethality and male sterility due to squamous metaplasia of the seminal vesicles and prostate are also observed. Isoform 2 mutants appear normal. {ECO:0000269 PubMed:19389355}.
Function: Receptor for retinoic acid. Retinoic acid receptors bind as heterodimers to their target response elements in response to their ligands, all-trans or 9-cis retinoic acid, and regulate gene expression in various biological processes. The RAR/RXR heterodimers bind to the retinoic acid response elements (RARE) composed of tandem 5'-AGGTCA-3' sites known as DR1-DR5. In the absence of ligand, acts mainly as an activator of gene expression due to weak binding to corepressors (By similarity). In concert with RARG, required for skeletal growth, matrix homeostasis and growth plate function. {ECO:0000250, ECO:0000269 PubMed:19389355}.
Similarity: Belongs to the nuclear hormone receptor family. NR1 subfamily. {ECO:0000305}.
Similarity: Contains 1 nuclear receptor DNA-binding domain. {ECO:0000255 PROSITE-ProRule:PRU00407}.
Subcellular Location: Nucleus.
Subunit: Homodimer (By similarity). Heterodimer; with a RXR molecule. Binds DNA preferentially as a RAR/RXR heterodimer. Interacts weakly with NCOR2 (By similarity). {ECO:0000250}.
KEGG pathways: Non-small cell lung cancer; Small cell lung cancer
GO function: drug binding (IEA); retinoic acid receptor activity (IEA); RNA polymerase II regulatory region sequence-specific DNA binding (IDA); sequence-specific DNA binding (IDA); sequence-specific DNA binding transcription factor activity (IDA); steroid hormone receptor activity (IEA); zinc ion binding (IEA)
GO process: bone development (IGI); embryonic digestive tract development (IEA); embryonic eye morphogenesis (IGI); embryonic hindlimb morphogenesis (IGI); glandular epithelial cell development (IGI); growth plate cartilage development (IGI); multicellular organism growth (IGI); negative regulation of apoptotic process (IGI); negative regulation of cartilage development (IMP); negative regulation of cell proliferation (IGI); negative regulation of chondrocyte differentiation (IMP); negative regulation of transcription from RNA polymerase II promoter (IDA); neurogenesis (IMP); outflow tract septum morphogenesis (IGI); positive regulation of apoptotic process (IGI); positive regulation of cell proliferation (IGI); positive regulation of neuron differentiation (IEA); positive regulation of programmed cell death (IGI); positive regulation of transcription from RNA polymerase II promoter (IDA); regulation of myelination (IEA); retina development in camera-type eye (IGI); retinal pigment epithelium development (IGI); striatum development (IMP); ureteric bud development (IMP); ventricular cardiac muscle cell differentiation (IMP)
GO component: nucleus (IEA)
Domains: Nuclear hormone receptor, ligand-binding; Nuclear hormone receptor, ligand-binding, core; Retinoic acid receptor; Steroid hormone receptor; Zinc finger, NHR/GATA-type; Zinc finger, nuclear hormone receptor-type